Organism: Listeria monocytogenes serotype 4b (strain F2365)

Sub-pathway: L-isoleucine from 2-oxobutanoate
Step 2 of 4: Ketol-acid reductoisomerase (NADP(+)), gene ilvC (LMOf2365_2009), UniProt Q71Y36, EC 1.1.1.86
  (2R)-2,3-dihydroxy-3-methylbutanoate + NADP(+) = (2S)-2-acetolactate + NADPH + H(+) [RHEA:22068]
  (2R,3R)-2,3-dihydroxy-3-methylpentanoate + NADP(+) = (S)-2-ethyl-2-hydroxy-3-oxobutanoate + NADPH + H(+) [RHEA:13493]
  Cofactors: Mg(2+)
  Evidence for the pathway: by sequence model
Step 3 of 4: Dihydroxy-acid dehydratase, gene ilvD (LMOf2365_2006), UniProt Q71Y38, EC 4.2.1.9
  (2R)-2,3-dihydroxy-3-methylbutanoate => 3-methyl-2-oxobutanoate + H2O [RHEA:24809]
  (2R,3R)-2,3-dihydroxy-3-methylpentanoate => (S)-3-methyl-2-oxopentanoate + H2O [RHEA:27694]
  Cofactors: [2Fe-2S] cluster, Mg(2+)
  Function: Functions in the biosynthesis of branched-chain amino acids. Catalyzes the dehydration of (2R,3R)-2,3-dihydroxy-3-methylpentanoate (2,3-dihydroxy-3-methylvalerate) into 2-oxo-3-methylpentanoate (2-oxo-3-methylvalerate) and of (2R)-2,3-dihydroxy-3-methylbutanoate (2,3-dihydroxyisovalerate) into 2-oxo-3-methylbutanoate (2-oxoisovalerate), the penultimate precursor to L-isoleucine and L-valine, respectively.
  Evidence for the pathway: by sequence model

Pathway: L-isoleucine biosynthesis (amino-acid biosynthesis) in Listeria monocytogenes serotype 4b (strain F2365).
